Damage to the NFKB signaling pathway is associated with the progression of OA
Platelet-rich plasma in cartilage repair: biological mechanisms and clinical perspectives. Mingzhu Li, et al. Front Sports Act Living. 2026 Apr 29;8(NA). PMC13167981, F3

Damage to the NFκB signaling pathway is associated with the progression of OA. Damage to the classical NFκB and non-classical NKκB signaling pathways is associated with the local inflammatory progression of the knee joint, the apoptosis of chondrocytes, the reduction of matrix, and the damage of cartilage. It is also widely involved in the pathological progression of OA

Text mining of the figure suggests these Homo sapiens genes: NFKB1, TNFRSF1A, TLR1, TLR2, TLR3, TLR4, TLR5, TLR6, TLR7, TLR8, TLR9, TLR10, CD40, TNFRSF11A, TRAF1, TRAF2, TRAF3, TRAF4, TRAF5, TRAF6, TRAF7, CHUK, IKBKG, IKBKB, IKBKE, TBK1, REL, RELA, SYT1, GORASP1, WNK1, ARHGEF7, ASCC1, H3P40, NFKBIA, CUX1, NFKB2, OAS3, PMEL, SART3, TPX2, SND1, ASCC2, RELB, FKBP4, GTF2H4, PMPCB, PSIP1, H3P42
